Tec1/Ste12/Dig1 transcription regulation complex
Organism: Saccharomyces cerevisiae S288C
Complex Portal accession: CPX-576
Also called: Ste12/Tec1/Dig1 complex

Translational repressor complex which binds to the filamentation response elements (FREs) on filamentous growth-specific target genes and, at much lower levels, at the pheremone response elements (PREs) of mating genes. Upon pheromone stimulation, Fus3 MAPK (P16892) phosphorylates members of the Ste12 complex leading to dissociation and/or conformational change of the complex and to relief of Ste12 repression.

Gene Ontology: regulation of filamentous growth (GO:0010570); RNA polymerase II regulatory region sequence-specific DNA binding (GO:0000977); negative regulation of transcription from RNA polymerase II promoter (GO:0000122); Tec1p-Ste12p-Dig1p complex (GO:1990527)

Components:
STE12 (Protein STE12, UniProt P13574)
TEC1 (Ty transcription activator TEC1, UniProt P18412)
DIG1 (Down-regulator of invasive growth 1, UniProt Q03063)

Evidence: physical interaction evidence used in manual assertion (ECO:0000353); intact:EBI-12498132